Curated chemical-gene interactions, Comparative Toxicogenomics Database
Organism: organism not stated

Interactions in context:
- the compound binds to and results in increased activity of ADRB2 protein (PMID 21466844)

Compound: trantinterol (MeSH C542064)
